Low‐dose EVE on the signaling pathways assessed in the present study
Upregulation of CIP2A in estrogen depletion‐resistant breast cancer cells treated with low‐dose everolimus. Eiji Nishio, et al. FEBS Open Bio. 2020 Oct;10(10):2072-2080. PMC7530388, Fig. 6

Effects of low‐dose EVE on the signaling pathways assessed in the present study. (A) Schematic diagram of the activated Akt pathway in estrogen deprivation‐resistant breast cancer. One of the mechanisms underlying estrogen deprivation resistance is the aberrant activation of ERα, dependent on its phosphorylation at S167, through the Akt–mTOR signaling pathway, which regulates several cellular functions including cell growth and survival. Treatment with the mTOR inhibitor, EVE, eliminates estrogen deprivation therapy‐resistant breast cancer cell growth. (B) In all EVE‐resistant LTED clones (IC‐cells) investigated, low‐dose EVE increased the expression of CIP2A, activated the Akt signaling and enhanced the cell growth. Although EMT was enhanced, the molecular mechanism remains unclear. EVE‐activated pathways revealed in this study are indicated using red lines.
